One subsystem of OptFlux repository model iLB1027, a genome-scale metabolic model of an organism that the file does not name: 9 reactions and 9 genes.
The model file names no subsystems; reactions are grouped by the subsystem or pathway that their identifiers have in BiGG, VMH, KEGG or MetaCyc, so a group may be only a fragment of its pathway.

reaction | equation | compartment | EC | gene rule | PMID
2-amino-4-hydroxy-6-hydroxymethyldihydropteridine diphosphokinase | ATP + 2-Amino-4-hydroxy-6-hydroxymethyl-7,8-dihydropteridine => H+ + AMP + 2-Amino-7,8-dihydro-4-hydroxy-6-(diphosphooxymethyl)pteridine | cytoplasm | - | G_311925 | -
methylenetetrahydrofolate dehydrogenase (NADP) | NADP+ + 5,10-Methylenetetrahydrofolate => 5,10-Methenyltetrahydrofolate + NADPH | cytoplasm | 1.5.1.5 | G_304081 | -
Methenyltetrahydrofolate cyclohydrolase | H+ + 10-Formyltetrahydrofolate <=> 5,10-Methenyltetrahydrofolate + H2O | cytoplasm | 1.5.1.15, 3.5.4.9 | G_304081 | -
Folate reductase | H+ + Folate + NADPH => NADP+ + 7,8-Dihydrofolate | cytoplasm | - | G_310971 or G_300412 | -
Formate--tetrahydrofolate ligase | ATP + Formate + 5,6,7,8-Tetrahydrofolate => ADP + Phosphate + 10-Formyltetrahydrofolate | cytoplasm | - | G_305076 | -
5-formethyltetrahydrofolate cyclo-ligase | ATP + 5-Formyltetrahydrofolate => ADP + 5,10-Methenyltetrahydrofolate + Phosphate | cytoplasm | 6.3.3.2 | G_301277 | -
Methylenetetrahydrofolate dehydrogenase (NAD) | NAD+ + 5,10-Methylenetetrahydrofolate => NADH + 5,10-Methenyltetrahydrofolate | cytoplasm | 1.5.1.15 | G_300922 | -
Methylenetetrahydrofolate dehydrogenase (NAD) | 5,10-Methylenetetrahydrofolate + NAD+ => NADH + 5,10-Methenyltetrahydrofolate | mitochondrion | 1.5.1.15 | G_300215 | -
5,10-Methenyltetrahydrofolate aminomethyltransferase | 5,10-Methenyltetrahydrofolate + H2O => 5-Formyltetrahydrofolate + H+ | mitochondrion | 2.1.2.10 | G_306182 | -

Subsystem: Folate Metabolism